A KEGG ortholog group

## Pathways
- Ubiquitin mediated proteolysis (map04120)
- Parkinson disease (map05012)
- Pathways in cancer (map05200)
- Chemical carcinogenesis - reactive oxygen species (map05208)
- Hepatocellular carcinoma (map05225)
- Fluid shear stress and atherosclerosis (map05418)

## Diseases
- Hepatocellular carcinoma (H00048)

## Functional classification
- KEGG Orthology (KO) > Brite Hierarchies > Protein families: genetic information processing > Ubiquitin system
- Ubiquitin system > Ubiquitin ligases (E3) > Multi subunit type E3 > Cul3 complex > Adoptor and target recognizing subunit (BTB)

The ortholog described above: kelch-like protein 19
KEGG ortholog K10456
Symbol: KLHL19, KEAP1, INRF2

## Genes in model organisms
- Homo sapiens (human): KEAP1
- Mus musculus (house mouse): Keap1
- Drosophila melanogaster (fruit fly): Keap1
- Rattus norvegicus (rat): Keap1
- Danio rerio (zebrafish): keap1b, keap1a

## References
- Furukawa M and Xiong Y. BTB protein Keap1 targets antioxidant transcription factor Nrf2 for ubiquitination by the Cullin 3-Roc1 ligase. Mol Cell Biol 25:162-71 (2005) doi:10.1128/MCB.25.1.162-171.2005
- Itoh K et al. Keap1 represses nuclear activation of antioxidant responsive elements by Nrf2 through binding to the amino-terminal Neh2 domain. Genes Dev 13:76-86 (1999) PMID:9887101
